# (R)-α-methylhistamine
Type: synthetic organic

Targets:
H3 receptor [HRH3] (agonist, full agonist; pKi 8.4-9.2; human; PMID 10869375, 11284713, 11714875, 11090094, 12393057, 11179434)
H3 receptor [Hrh3] (agonist, full agonist; pKi 8.4; mouse; PMID 12706455)
H3 receptor [Hrh3] (agonist, full agonist; pKi 8.0-8.7; rat; PMID 10869375, 11090094, 12393057)
H4 receptor [HRH4] (agonist, full agonist; pKi 6.5-6.9; human; PMID 11179434, 11561071, 11181941, 11179436)
H4 receptor [Hrh4] (agonist, full agonist; pKi 6.4; mouse; PMID 11561071)
H4 receptor [Hrh4] (agonist, full agonist; pKi 6.2; rat; PMID 11561071)